Organism: Protochlamydia amoebophila (strain UWE25)

Sub-pathway: 5-aminolevulinate from L-glutamyl-tRNA(Glu)
Step 1 of 2: Glutamyl-tRNA reductase, gene hemA (pc0347), UniProt Q6MEC8, EC 1.2.1.70
  (S)-4-amino-5-oxopentanoate + tRNA(Glu) + NADP(+) = L-glutamyl-tRNA(Glu) + NADPH + H(+) [RHEA:12344]
  Evidence for the pathway: by sequence model
Step 2 of 2: Glutamate-1-semialdehyde 2,1-aminomutase, gene hemL (pc1748), UniProt Q6MAC7, EC 5.4.3.8
  (S)-4-amino-5-oxopentanoate = 5-aminolevulinate [RHEA:14265]
  Cofactors: pyridoxal 5'-phosphate
  Location: Cytoplasm
  Evidence for the pathway: by sequence model

Sub-pathway: coproporphyrinogen-III from 5-aminolevulinate
Step 4 of 4: Uroporphyrinogen decarboxylase, gene hemE (pc1513), UniProt Q6MB12, EC 4.1.1.37
  uroporphyrinogen III + 4 H(+) = coproporphyrinogen III + 4 CO2 [RHEA:19865]
  Location: Cytoplasm
  Function: Catalyzes the decarboxylation of four acetate groups of uroporphyrinogen-III to yield coproporphyrinogen-III.
  Evidence for the pathway: by sequence model

Pathway: protoporphyrin-IX biosynthesis (porphyrin-containing compound metabolism) in Protochlamydia amoebophila (strain UWE25).
